MNXR152870: adenosylcobyric acid:(R)-1-aminopropan-2-ol ligase (ADP-forming)

Reaction: adenosylcob(III)inamide (MNXM1103715) + H(+) (MNXM1) + ADP (MNXM40333) + phosphate (MNXM9) = (R)-1-aminopropan-2-ol (MNXM1107676) + ATP (MNXM3) + adenosylcob(III)yrate (MNXM877)
Mass and charge balanced.
Compounds:
- adenosylcob(III)inamide (MNXM1103715; chebi:2480), C58H84CoN16O11, charge 1, SMILES CC1=C2N3[C@H]([C@H](CC(N)=O)[C@@]2(C)CCC(=O)NC[C@@H](C)O)[C@]2(C)[N+]4=C(C(C)=C5[N+]6=C(C=C7[N+](=C1[C@@H](CCC(N)=O)C7(C)C)[Co-2]364C[C@H]1O[C@@H](N3C=NC4=C3N=CN=C4N)[C@H](O)[C@@H]1O)[C@@H](CCC(N)=O)[C@]5(C)CC(N)=O)[C@@H](CCC(N)=O)[C@]2(C)CC(N)=O
- H(+) (MNXM1; mnx:PROTON), H, charge 1, SMILES [H+]
- ADP (MNXM40333; chebi:456216), C10H12N5O10P2, charge -3, SMILES NC1=NC=NC2=C1N=CN2[C@@H]1O[C@H](COP(=O)([O-])OP(=O)([O-])[O-])[C@@H](O)[C@H]1O
- phosphate (MNXM9; chebi:43474), HO4P, charge -2, SMILES [H]OP(=O)([O-])[O-]
- (R)-1-aminopropan-2-ol (MNXM1107676; chebi:42677), C3H10NO, charge 1, SMILES C[C@@H](O)C[NH3+]
- ATP (MNXM3; chebi:30616), C10H12N5O13P3, charge -4, SMILES NC1=NC=NC2=C1N=CN2[C@@H]1O[C@H](COP(=O)([O-])OP(=O)([O-])OP(=O)([O-])[O-])[C@@H](O)[C@H]1O
- adenosylcob(III)yrate (MNXM877; chebi:58504), C55H76CoN15O11, charge 0, SMILES CC1=C2N3[C@H]([C@H](CC(N)=O)[C@@]2(C)CCC(=O)[O-])[C@]2(C)[N+]4=C(C(C)=C5[N+]6=C(C=C7[N+](=C1[C@@H](CCC(N)=O)C7(C)C)[Co-2]364C[C@H]1O[C@@H](N3C=NC4=C3N=CN=C4N)[C@H](O)[C@@H]1O)[C@@H](CCC(N)=O)[C@]5(C)CC(N)=O)[C@@H](CCC(N)=O)[C@]2(C)CC(N)=O
EC numbers: 6.3.1.10 (adenosylcobinamide-phosphate synthase)

The same reaction in each source database:
- KEGG R07302 (adenosylcobyric acid:(R)-1-aminopropan-2-ol ligase (ADP-forming)): ATP + Adenosyl cobyrinate hexaamide + (R)-1-Aminopropan-2-ol <=> ADP + Orthophosphate + Adenosyl cobinamide
- MetaCyc 6.3.1.10-RXN: ATP + adenosylcobyrate + (R)-1-aminopropan-2-ol => H+ + ADP + phosphate + adenosylcobinamide
- Rhea 12572: (R)-1-aminopropan-2-ol + adenosylcob(III)yrate + ATP = adenosylcob(III)inamide + ADP + phosphate + H(+)
- ModelSEED rxn05054 (adenosylcobyric acid:(R)-1-aminopropan-2-ol ligase (ADP-forming); R07302): ATP + 1-Aminopropan-2-ol + Adenosylcobyric acid = ADP + Phosphate + H+ + Adenosyl cobinamide
- ModelSEED rxn19001 (adenosylcobinamide-phosphate synthase; 6.3.1.10-RXN.c; CbiB; adenosylcobyric acid:(R)-1-aminopropan-2-ol ligase (ADP-forming); adenosylcobyric acid:(R)-1-aminopropan-2-yl phosphate ligase (ADP-forming)): ATP + Adenosylcobyric acid + 1-Aminopropan-2-ol = ADP + Phosphate + H+ + Adenosyl cobinamide
